Regulon: TauR regulon
Species: Verminephrobacter eiseniae EF01-2
Database: RegPrecise 3
Biological process: Taurine utilization
Effector: Taurine
Regulator family: GntR/MocR
Regulator locus tag: Veis_4287
Regulog: TauR - Comamonadaceae
Regulator type: Transcription factor
Size: 11 genes in 3 operons
Method: comparative genomics reconstruction; positions are relative to the first gene's start codon

Regulated operons:
Operon tauA-tauB-tauC
  Site: CTGGCTCCAT-(13)-CTGGTACTTT at -162 (score 6.5)
  tauA (Veis_4286): Taurine ABC transporter, taurine-binding periplasmic protein TauA
  tauB (Veis_4285): Taurine ABC transporter, ATP-binding protein TauB
  tauC (Veis_4284): Taurine ABC transporter, permease protein TauC
Operon tauY
  Site: GTGCGCCAGG-(13)-CTGGCACGCC at -239 (score 5)
  tauY (Veis_4289): Taurine dehydrogenase, large subunit
Operon odpA-oppB-oppC-oppD-oppF-COG1574-COG0523
  Site: CTGGCCCTGC-(13)-TTGGCTCTTC at -156 (score 6.6)
  odpA (Veis_4290): Oligopeptide ABC transporter, periplasmic oligopeptide-binding protein OppA (TC 3.A.1.5.1)
  oppB (Veis_4291): Oligopeptide transport system permease protein OppB (TC 3.A.1.5.1)
  oppC (Veis_4292): Oligopeptide transport system permease protein OppC (TC 3.A.1.5.1)
  oppD (Veis_4293): Oligopeptide transport ATP-binding protein OppD (TC 3.A.1.5.1)
  oppF (Veis_4294): Oligopeptide transport ATP-binding protein OppF (TC 3.A.1.5.1)
  COG1574 (Veis_4295): Amidohydrolase
  COG0523 (Veis_4296): Cobalamin synthesis protein/P47K
